Schematic representation of the de novo VG biosynthetic pathway in S
Improved vanillin production in baker's yeast through in silico design. Ana Rita Brochado, et al. Microb Cell Fact. 2010;9:84-84. PMC2992047, F1

Schematic representation of the de novo VG biosynthetic pathway in S. Cerevisisae (as designed by Hansen et al []). Metabolites are shown in black, enzymes are shown in black and in italic, cofactors and additional precursors are shown in red. Reactions catalyzed by heterologously introduced enzymes are shown in red. Reactions converting glucose to aromatic amino acids are represented by dashed black arrows. Metabolite secretion is represented by solid black arrows where relative thickness corresponds to relative extracellular accumulation. 3-DSH stands for 3-dedhydroshikimate, PAC stands for protocathechuic acid, PAL stands for protocatechuic aldehyde, SAM stands for S-adenosylmethionine. 3DSD stands for 3-dedhydroshikimate dehydratase, ACAR stands for aryl carboxylic acid reductase, PPTase stands for phosphopantetheine transferase, hsOMT stands for O-methyltransferase, and UGT stands for UDP-glycosyltransferase. Adapted from Hansen et al. [].
